Pathway figure: ASD causal genes affecting BMP signaling and potential crosstalk with other signaling pathways
Paper: Impaired neurodevelopmental pathways in autism spectrum disorder: a review of signaling mechanisms and crosstalk. Santosh Kumar, et al. J Neurodev Disord. 2019;11:10. PMC6571119, F4
Possible Homo sapiens genes, matched automatically to the figure's text: SHH, NLGN3, FMR1, UBE3A

Caption: ASD causal genes affecting BMP signaling and potential crosstalk with other signaling pathways. ASD causal genes-encoded proteins, such as NLGN3/4, FMR1, DLX, and UBE3A, interact with BMP signaling pathway which may further affect WNT signaling. It should be noted that overexpression of UBE3A affects WNT and RA signaling pathways. However, its loss-of-function affects BMP signaling. Note: plus sign indicates upregulation; minus sign indicates downregulation
